Reaction: bromochloromethane halidohydrolase
KEGG reaction R03523

## Equation
Bromochloromethane + H2O <=> Formaldehyde + Bromide + Cl- + 2 H+

## Compounds
H2O (C00001, H2O)
Formaldehyde (C00067, CH2O)
H+ (C00080, H)
Cl- (C00698, Cl)
Bromide (C01324, Br)
Bromochloromethane (C02661, CH2BrCl)

## Substrate-product pairs
Formaldehyde / Bromochloromethane (RC00337)

## Enzymes
haloalkane dehalogenase (EC 3.8.1.5)

## Cross-references
RHEA: 13768
